Organism: Escherichia coli K-12

Function:
Involved in transmembrane transport. Responsible for the transport of L-galactonate from the periplasm across the inner membrane (Probable). Is essential for growth on L-galactonate as the sole carbon source.

Transport:
aldehydo-L-galactonate: Periplasmic Space => Cytosol; Hydrogen Ion: Periplasmic Space => Cytosol; transporter in Inner Membrane

Enzyme or complex: galactonate:H+ symporter (L-galactonate transporter, yjjL, UniProt P39398)